ICOSLG (Homo sapiens): relations recorded in Comparative Toxicogenomics Database
Pathway Commons computed the links between genes from records about chemicals. Many just mean that two genes share a chemical or a treatment in the cited papers.

ICOSLG has its expression controlled by DNMT3L-AS1 [PMID 33656867]; INS [PMID 28628672]; NOG [PMID 27188386].
ICOSLG is affected by (-)-epigallocatechin 3-gallate [PMID 22079256]; 17beta-estradiol [PMID 31614463, 32145629]; 2,3,7,8-tetrachlorodibenzodioxine [PMID 20106945, 21632981]; 3-isobutyl-1-methyl-7H-xanthine [PMID 28628672]; Arsenic Trioxide [PMID 22521957]; Bisphenol B [PMID 32387340]; N(alpha)-methyl-L-tryptophan [PMID 31054353]; N-Nitrosopyrrolidine [PMID 32234424]; aflatoxin B1 [PMID 21641981]; all-trans-retinoic acid [PMID 33167477]; aripiprazole [PMID 31476115]; aristolochic acid A [PMID 33212167]; benzo[a]pyrene [PMID 22316170, 32234424]; bisphenol A [PMID 28628672]; chromium(6+) [PMID 30690063]; cisplatin [PMID 27392435, 27594783]; cyclosporin A [PMID 20106945]; dexamethasone [PMID 28628672]; dioxygen [PMID 26516004]; dorsomorphin [PMID 27188386]; ethyl methanesulfonate [PMID 23649840]; formaldehyde [PMID 23649840]; gallic acid [PMID 34408198]; indometacin [PMID 28628672]; lead(0) [PMID 28903495].
ICOSLG is affected by leflunomide [PMID 28988120]; methotrexate [PMID 17400583]; ozone [PMID 31476115]; p-chloromercuribenzoic acid [PMID 26272509, 27188386]; paracetamol [PMID 29067470, 33387578]; phenylmercury acetate [PMID 26272509]; potassium chromate [PMID 22079256, 22714537]; ribonucleotide; sunitinib [PMID 31533062]; triclosan [PMID 30510588]; urethane [PMID 28818685]; valproic acid [PMID 29154799]; zoledronic acid [PMID 24714768].